Mechanisms of H2O2signaling
Quantitative biology of hydrogen peroxide signaling. Fernando Antunes, et al. Redox Biol. 2017 Oct;13:1-7. PMC5436100, Fig. 9

Mechanisms of H2O2signaling. In the direct signaling pathway, H2O2 reacts directly with a redox switch. In the redox relay mechanism, the sensor of H2O2, a high-reactive protein such as a peroxiredoxin, relays the oxidation to a redox switch. The redox relay mechanism can be made more complex by the intervention of additional intermediates, as exemplified in the thioredoxin-peroxiredoxin model in which the protein responsible for the reduction of the redox sensor acts as a redox relay.
